Ortholog: (+)-epi-alpha-bisabolol synthase
KEGG ortholog K21984
Symbol: TPS8
EC: 4.2.3.138

Reactions catalysed
* trans,trans-Farnesyl diphosphate + H2O <=> (+)-epi-alpha-Bisabolol + Diphosphate (R10274)

Pathways
* Sesquiterpenoid and triterpenoid biosynthesis (map00909)

Functional classification
* Enzymes > 4. Lyases > 4.2  Carbon-oxygen lyases > 4.2.3  Acting on phosphates > 4.2.3.138  (+)-epi-alpha-bisabolol synthase

References
* Attia M et al. Molecular cloning and characterization of (+)-epi-alpha-bisabolol synthase, catalyzing the first step in the biosynthesis of the natural sweetener, hernandulcin, in Lippia dulcis. Arch Biochem Biophys 527:37-44 (2012) doi:10.1016/j.abb.2012.07.010
